Organism: Thermus thermophilus (strain ATCC BAA-163 / DSM 7039 / HB27)

Sub-pathway: D-glyceraldehyde 3-phosphate and glycerone phosphate from D-glucose
Step 2 of 4: Glucose-6-phosphate isomerase, gene pgi (TT_C1710), UniProt Q72GY6, EC 5.3.1.9
  alpha-D-glucose 6-phosphate = beta-D-fructose 6-phosphate [RHEA:11816]
  Location: Cytoplasm
  Evidence for the pathway: by sequence model
Step 3 of 4: ATP-dependent 6-phosphofructokinase, gene pfkA (TT_C1597), UniProt Q72H98, EC 2.7.1.11
  beta-D-fructose 6-phosphate + ATP = beta-D-fructose 1,6-bisphosphate + ADP + H(+) [RHEA:16109]
  Cofactors: Mg(2+)
  Regulation: Allosterically activated by ADP and other diphosphonucleosides, and allosterically inhibited by phosphoenolpyruvate.
  Location: Cytoplasm
  Function: Catalyzes the phosphorylation of D-fructose 6-phosphate to fructose 1,6-bisphosphate by ATP, the first committing step of glycolysis.
  Evidence for the pathway: by sequence model

Sub-pathway: D-glyceraldehyde 3-phosphate from glycerone phosphate
Step 1 of 1: Triosephosphate isomerase, gene tpiA (TT_C0581), UniProt Q72K37, EC 5.3.1.1
  D-glyceraldehyde 3-phosphate = dihydroxyacetone phosphate [RHEA:18585]
  Location: Cytoplasm
  Function: Involved in the gluconeogenesis. Catalyzes stereospecifically the conversion of dihydroxyacetone phosphate (DHAP) to D-glyceraldehyde-3-phosphate (G3P).
  Evidence for the pathway: by sequence model

Sub-pathway: pyruvate from D-glyceraldehyde 3-phosphate
Step 2 of 5: Phosphoglycerate kinase, gene pgk (TT_C0550), UniProt P62420, EC 2.7.2.3
  (2R)-3-phosphoglycerate + ATP = (2R)-3-phospho-glyceroyl phosphate + ADP [RHEA:14801]
  Location: Cytoplasm
  Evidence for the pathway: by sequence model
Step 3 of 5: Probable 2,3-bisphosphoglycerate-independent phosphoglycerate mutase, gene apgM (TT_C1888), UniProt Q72GG0, EC 5.4.2.12
  (2R)-2-phosphoglycerate = (2R)-3-phosphoglycerate [RHEA:15901]
  Function: Catalyzes the interconversion of 2-phosphoglycerate and 3-phosphoglycerate.
  Evidence for the pathway: by sequence model
Step 4 of 5: Enolase, gene eno (TT_C1610), UniProt Q72H85, EC 4.2.1.11
  (2R)-2-phosphoglycerate = phosphoenolpyruvate + H2O [RHEA:10164]
  Cofactors: Mg(2+)
  Location: Cytoplasm. Secreted. Cell surface
  Evidence for the pathway: by sequence model

Pathway: glycolysis (carbohydrate degradation) in Thermus thermophilus (strain ATCC BAA-163 / DSM 7039 / HB27).
